Target: C3a receptor
Class: G protein-coupled receptor
Family: Complement peptide receptors
Genes: human C3AR1; mouse C3ar1; rat C3ar1

Ligands:
1. Endogenous: C3a [C3] (agonist; pEC50 9.6; human; PMID 9476119)
2. Endogenous: C3a [C3] (agonist, full agonist; pEC50 7.3; human; PMID 20527893)
3. Ac-RHYPLWR (agonist, full agonist; pEC50 6.0; human; PMID 25446428)
4. C3a receptor agonist (agonist; pIC50 6.1; human; PMID 17459702)
5. E7 (agonist, full agonist; pEC50 8.7; human; PMID 9476119, 20527893, 2015217)
6. Eu-DTPA-hC3a (agonist; pKd 8.1; human; PMID 28562031)
7. FLPLAR (agonist, full agonist; pEC50 6.4; human; PMID 20527893)
8. JR14a (agonist; pIC50 8.0; human; PMID 40195498, 39788969)
9. SQ007-5 (agonist, partial agonist; pEC50 6.7; human; PMID 22500977)
10. TLQP-21 [VGF] (agonist; pIC50 6.9; hamster; PMID 23940034)
11. TLQP-21 [VGF] (agonist, full agonist; mouse; PMID 36776827)
12. TLQP-21 [VGF] (agonist, partial agonist; human; PMID 36776827)
13. WWGKKYRASKLGLAR (agonist, full agonist; pIC50 8.7; human; PMID 20527893)
14. WWGKKYRASKLGLAR (agonist, full agonist; pEC50 5.9; human; PMID 20527893)
15. YSFKPMPLaR (agonist, full agonist; pEC50 6.7; human; PMID 20527893)
16. [125I]C3a (human) (agonist, full agonist; pKd 8.4; human; PMID 10092660)
17. albutensin A (agonist; human; PMID 11814627, 26297549)
18. casoxin C (agonist; pIC50 4.4; human; PMID 9145417, 26297549)
19. compound 17 [PMID: 24257095] (agonist; pEC50 8.1; human; PMID 24257095)
20. compound 21 [PMID: 25259874] (agonist, full agonist; pEC50 7.7; human; PMID 25259874)
21. oryzatensin (agonist; human; PMID 7804141, 11179594, 26297549)
22. FLTChaAR (antagonist; pIC50 6.6; human; PMID 20527893)
23. SB290157 (antagonist; pIC50 7.6; human; SB290157 has also been reported to have agonist properties at the C3a receptor, and act as a weak C5aR2 activator; PMID 11342658, 33551801)
24. compound 4 [PMID: 25259874] (antagonist; pIC50 5.9; human; PMID 25259874)

Rank order of potency: C3a > C5a (Human)
Rank order of potency: C3a > C5a (Mouse)
Rank order of potency: C3a > C5a (Rat)